A mathematical model (cellular organisms)

Compartments: cell (size 1) GO:0005623

Species
- x1: initial 0.0562574
- x2: initial 0.768762
- x3: initial 4.23124
- y1: initial 10; fixed
- y2: initial 0; fixed
- y3: initial 0; fixed
- y4: initial 1; fixed
- y5: initial 1; fixed
- y6: initial 0; fixed

Reactions
1. v1 (biochemical reaction): y1 + x2 <=> x1 + x3
   modifiers: y1, x2, x1, x3
   rate = e1 * (p1 * y1 * x2 - x1 * x3) / (1 + y1 + x2 + x1 + x3 + y1 * x2 + x1 * x3)
   with e1 = 1, p1 = 10
2. v2 (biochemical reaction): y4 + x3 <=> y5 + x2
   modifiers: y4, x3, y5, x2
   rate = e2 * (p2 * y4 * x3 - y5 * x2) / (1 + x3 + x2 + y4 + y5 + x3 * y4 + x2 * y5)
   with e2 = 1, p2 = 10
3. v3 (biochemical reaction): x1 <=> y2
   modifiers: x1, y2
   rate = e3 * (p3 * x1 - y2) / (1 + x1 + y2)
   with e3 = 1, p3 = 50
4. v4 (biochemical reaction): x1 <=> y3
   modifiers: x1, y3
   rate = e4 * (p4 * x1 - y3) / (1 + x1 + y3)
   with e4 = 1, p4 = 10
5. v5 (biochemical reaction): x3 <=> y6
   modifier: x3
   rate = e5 * p5 * x3
   with e5 = 1, p5 = 0

This is Smallbone2013 - Metabolic Control Analysis - Example 2 (BioModels BIOMD0000000455).

Organism: cellular organisms
Annotated as: GO:0051098

Smallbone2013 - Metabolic Control Analysis - Example 2
Metabolic control analysis (MCA) is a biochemical formalism, defining how variables, such as fluxes and concentrations, depend on network parameters. In this paper, owing to its limitations, it is shown with three example models (MODEL1305030000-2) that the algorithm with slight modification can be applied to all models.
This model is described in the article:
Metabolic Control Analysis: Rereading Reder
Kieran Smallbone
Quantitative Methods; Tue, 28 May 2013.
Abstract:
Metabolic control analysis is a biochemical formalism defined by Kacser and Burns in 1973, and given firm mathematical basis by Reder in 1988. The algorithm defined by Reder for calculating the control matrices is still used by software programs today, but is only valid for some biochemical models. We show that, with slight modification, the algorithm may be applied to all models.